Module M30: response to hypochlorite
Escherichia coli str. K-12 substr. MG1655, Abasy Atlas

Enriched processes: response to hypochlorite (GO:1901530, q = 1.7e-07)
Method: natural decomposition of the regulatory network into locally independent modules

Genes:
- rclA: predicted oxidoreductase with FAD/NAD(P)-binding domain and dimerization domain; hypochlorite stress response
- rclB: predicted protein, hypochlorite stress response
- rclC: conserved inner membrane protein, hypochlorite stress response
- rclR: RclR DNA-binding transcriptional activator
